Organism: Stenotrophomonas maltophilia (strain R551-3)

Sub-pathway: succinate from succinyl-CoA (ligase route)
Step 1 of 1: Succinate--CoA ligase [ADP-forming] subunit beta, gene sucC (Smal_3164), UniProt B4ST72, EC 6.2.1.5
  succinyl-CoA + ADP + phosphate => succinate + ATP + CoA [RHEA:17661]
  succinyl-CoA + GDP + phosphate => GTP + succinate + CoA [RHEA:22120]
  Cofactors: Mg(2+)
  Evidence for the pathway: by sequence model

Pathway: tricarboxylic acid cycle (carbohydrate metabolism) in Stenotrophomonas maltophilia (strain R551-3).
